vanadium pentoxide
Mus musculus, Comparative Toxicogenomics Database, MeSH C066075

Vanadium pentoxide affects the expression of mRNA:
- Abcc5, Adcy2, Adcy3, Adcy4, Adcy7, Adcy8, Arsj, Cd44, Ctsa, Galc, Gusb, Hexa, Hyal2, Lyve1, Mtch1, Neurl1a, Plpp3, Plpp1, Prkce, Sgpl1, Sphk1, Sptlc2 (PMID 26210822)

Vanadium pentoxide results in increased expression of protein:
- Mmp2, Mmp9 (PMID 18059072)
- Cxcl2 (PMID 9707512)

Vanadium pentoxide results in decreased expression of mRNA:
- Fabp4, Slc2a4, Ucp1 (PMID 26210822)

Vanadium pentoxide results in increased phosphorylation of protein:
- Mapk1, Mapk3 (PMID 12376484)

Vanadium pentoxide results in increased expression of mRNA:
- Prkcd (PMID 26210822)

Effects on cell and tissue processes:
- vanadium pentoxide results in increased cell death, in Reticulocytes (PMID 23620078)
- vanadium pentoxide results in increased micronucleus organization, in Blood (PMID 23620078)
